Compound: UDP-N-acetylmuramoyl-L-alanine
KEGG compound C01212
Also called: UDP-N-acetyl-alpha-D-muramoyl-L-alanine

Properties:
* Formula: C23H36N4O20P2
* Exact mass: 750.1398
* Mol weight: 750.4943

Reactions:
* ATP + UDP-N-acetylmuramoyl-L-alanine + D-Glutamate <=> ADP + Orthophosphate + UDP-N-acetylmuramoyl-L-alanyl-D-glutamate (R02783, EC 6.3.2.9)
* ATP + UDP-N-acetylmuramate + L-Alanine <=> ADP + Orthophosphate + UDP-N-acetylmuramoyl-L-alanine (R03193, EC 6.3.2.8)
* ATP + UDP-N-acetylmuramoyl-L-alanine + L-Glutamate <=> ADP + Orthophosphate + UDP-N-acetyl-alpha-D-muramoyl-L-alanyl-L-glutamate (R12272, EC 6.3.2.53)

Pathways:
* Peptidoglycan biosynthesis (map00550)
* Metabolic pathways (map01100)

Cross-references:
* PubChem: 4434
* ChEBI: 84726
* PDB-CCD: UMA[PDBj]
* 3DMET: B04782
* NIKKAJI: J890.604A
